# Midostaurin Action Pathway (SMP0126900, PW128515)

Organism: Homo sapiens
Category: Drug Action

## Description
Midostaurin, marketed as Rydapt, is an antineoplastic agent employed in the treatment of high-risk acute myeloid leukemia (AML) with specific mutations, aggressive systemic mastocytosis (ASM), systemic mastocytosis with associated hematologic neoplasm (SM-AHN), or mast cell leukemia (MCL). Primarily, it serves as a multitarget kinase inhibitor, particularly for adult patients with newly diagnosed AML who possess the FLT3 genetic mutation. Approved in April 2017, Midostaurin has demonstrated its ability to improve overall survival rates when used as an adjunct therapy alongside chemotherapeutic agents in AML patients. Its mechanism of action involves targeting multiple receptor tyrosine kinases, including protein kinase C alpha (PKCalpha), VEGFR2, KIT, PDGFR, and WT and/or mutant FLT3 tyrosine kinases. By inhibiting these kinases, Midostaurin disrupts signaling cascades that lead to malignancies such as AML and ASM, ultimately inducing apoptosis in leukemia cells and mast cells. Moreover, Midostaurin has shown effectiveness as a combination therapy during chemotherapy, further enhancing its therapeutic value.

## Proteins
Antithrombin-III (SERPINC1, P01008); Coagulation factor X (F10, P00742); Prothrombin (F2, P00734); Fibrinogen alpha chain (FGA, P02671); Fibrinogen beta chain (FGB, P02675); Fibrinogen gamma chain (FGG, P02679)

## Compounds and other labels in the diagram
Calcium; Inhibition

## References
PMID 29126136, PMID 6688357, PMID 2990550, PMID 14702039, PMID 6298709, PMID 6572945, PMID 8476848, PMID 1902434, PMID 3768336